References for The Bacterial/Archaeal Nanocompartment Encapsulin Shell Protein3 (BANC-SP3) Family (TC 1.S.8)

Nichols, R.J., B. LaFrance, N.R. Phillips, D.R. Radford, L.M. Oltrogge, L.E. Valentin-Alvarado, A.J. Bischoff, E. Nogales, and D.F. Savage. (2021). Discovery and characterization of a novel family of prokaryotic nanocompartments involved in sulfur metabolism. Elife 10:.
Triccas, J.A., P.W. Roche, N. Winter, C.G. Feng, C.R. Butlin, and W.J. Britton. (1996). A 35-kilodalton protein is a major target of the human immune response to Mycobacterium leprae. Infect. Immun. 64: 5171-5177.